Type: protein
Organism: Homo sapiens

Curated causal relations that act on it:
1. STAT6 (Signal transducer and activator of transcription 6) increases the expression of [this protein] by transcriptional regulation (indirect).
  Evidence (PMID 20508200; Homo sapiens, macrophage): Phosphorylated STAT6 dimerizes and translocates to the nucleus where it induces the expression of its target genes, including markers (Arg1, Chi3l3, Mrc1, Mgl1, and Retnla) and regulators (Pparalpha, Ppargamma and PGC-1?) of alternative activation.

Regulated entity: RETN
Identifier: Q9HD89
Protein name: Resistin